Hydroxyprogesterone caproate (JAN/USP/INN)
KEGG drug D00949
Also called: Delalutin (TN); Hylutin (TN); Makena (TN)

## Properties
Formula: C27H40O4
Exact mass: 428.2927
Mol weight: 428.60

## Efficacy
Menstruation disorder agent, Progesterone receptor agonist

## Targets
NR3C3 (PGR)

## Pathways of the targets
Oocyte meiosis (hsa04114)
Progesterone-mediated oocyte maturation (hsa04914)
Estrogen signaling pathway (hsa04915)

## Class
Hormonal agent
DG02004  Progesterone
DG01666  Progesterone receptor agonist

## Classification
Anatomical Therapeutic Chemical (ATC) classification > G GENITO URINARY SYSTEM AND SEX HORMONES > G03 SEX HORMONES AND MODULATORS OF THE GENITAL SYSTEM > G03D PROGESTOGENS > G03DA Pregnen (4) derivatives > G03DA03 Hydroxyprogesterone
Therapeutic category of drugs in Japan > 2  Agents affecting individual organs > 24  Hormones > 247  Estrogen and progesterone preparations > 2477  Progesterones
Drug groups > Hormonal agent > DG02004  Progesterone > DG00467  Hydroxyprogesterone
Drug groups > Hormonal agent > DG01666  Progesterone receptor agonist > DG00467  Hydroxyprogesterone
Drug classes > Endocrine and hormonal agent > DG02004  Progesterone
Target-based classification of drugs > Nuclear receptors > Estrogen like receptors > 3-Ketosteroid receptor > NR3C3 (PGR)

## Comment
Component of EP Hormone (TN), Lutes (TN)
Progestin
Same as: C08148
Therapeutic category: 2477
ATC code: G03DA03
Chemical structure group: DG00467
Product (DG00467): D00949<JP/US>
Product (mixture): D04465<JP>

## Cross-references
CAS: 630-56-8
PubChem: 7848012
ChEBI: 5812
LigandBox: D00949
J-GLOBAL: J6.891H
